Curated chemical-gene interactions, Comparative Toxicogenomics Database
Organism: Homo sapiens

The compound results in decreased expression of mRNA:
- ACAT2, EPHB2, HMGCS1, MDK, NGFR, TNFRSF1B (PMID 38172189)

The compound results in increased expression of mRNA:
- ABCG1, APOE, DLL1, KCNJ10, MATN2 (PMID 38172189)

The compound results in decreased activity of protein:
- PRMT5 (PMID 38172189)

Interactions in context:
- TP53 protein results in increased susceptibility to the compound (PMID 38172189)

Effects on cell and tissue processes:
- the compound results in decreased cell chemotaxis, in Brain, Cell Line, Tumor, Spheroids, Cellular (PMID 38172189)
- the compound results in decreased cell population proliferation, in Brain, Cell Line, Tumor, Spheroids, Cellular (PMID 38172189)
- the compound results in decreased cellular metabolic process, in Brain, Cell Line, Tumor (PMID 38172189)
- the compound results in decreased cellular metabolic process, in Brain, Cell Line, Tumor, Spheroids, Cellular (PMID 38172189)

Compound: lly-283 (MeSH C000723530)
